Relations of Homo sapiens FAM131A in Comparative Toxicogenomics Database, through Pathway Commons
Gene-to-gene relations here were derived automatically, often by joining two papers through a shared chemical. They need not mean that one gene acts on the other.

FAM131A has its state changed by ABCB1 [PMID 25728017, 28903495]; ALAD [PMID 16341691, 19515364, 20510440, 28903495, 30025905, 30081045]; ALDH2 [PMID 28212632, 28903495]; BACH1 [PMID 28903495, 36096218]; GCLM [PMID 25728017, 28903495]; GSTT1 [PMID 25728017, 28903495]; HECTD4 [PMID 28212632, 28903495]; MT2A [PMID 22005883, 28903495]; MYL2 [PMID 28212632, 28903495]; SLC11A2 [PMID 25483413, 28903495]; SLC4A7 [PMID 17687451, 28903495]; STIM1 [PMID 24953315, 28903495]; TRPC1 [PMID 24953315, 28903495]; VDR [PMID 19515364, 20692022, 23433214, 28903495].
FAM131A is affected by (+)-catechin [PMID 24763279]; 2-methylcholine [PMID 21179406]; 5-aza-2'-deoxycytidine [PMID 23300844]; Delta(9)-tetrahydrocannabinol [PMID 29691375]; N(alpha)-methyl-L-tryptophan [PMID 31054353]; Zinc deficiency [PMID 18593933]; all-trans-retinoic acid [PMID 23830798]; benzene [PMID 19162166]; benzo[a]pyrene [PMID 27901495, 30157460]; cisplatin [PMID 23300844]; clothianidin [PMID 31626844]; crocidolite asbestos [PMID 29523930]; lead(0) [PMID 28903495]; ozone [PMID 35430440]; paracetamol [PMID 29067470, 33387578]; silicon dioxide [PMID 25895662]; temozolomide [PMID 31758290]; valproic acid [PMID 29154799].